Pathway figure: HopA1 Effector from Pseudomonas syringae pv syringae Strain 61 Affects NMD Processes and Elicits Effector-Triggered Immunity
Paper: HopA1 Effector from Pseudomonas syringae pv syringae Strain 61 Affects NMD Processes and Elicits Effector-Triggered Immunity. Shraddha K. Dahale, et al. Int J Mol Sci. 2021 Jul;22(14):7440. PMC8306789, F7
Automatic matches of the figure's words to Homo sapiens gene names (unchecked): RPS6

Caption: Schematic hypothetical model of HopA1 virulence, elicitation of ETIHopA1pss and potentiation on PTI. PAMP perceptions by PRRs elicit PTI utilizing the MAPK (MPK3/4/6) networks to perturb AS-NMD pathway through the degradation of UPF proteins, phosphorylation of splicing and other associated factors. Upregulated splice variants of TNLs (RPS6, SNC1) and other defense-associated transcripts contribute to PTI signaling. Defensive overshoots are prevented by the macromolecular ‘resistasome complex (triangle) functions comprising of SRFR1, EDS1 and TNLs (RPS6). Protein-protein interactions with SRFR1 modulate uncontrolled activation of RPS6. In susceptible plants, HopA1s suppress PTI via post-transcriptional and translational inhibitions of immune-related transcripts (such as FRK1, WRKY22, WRKY29, WAK2, FOX) including TNLs. In resistant plant, resistasome sense HopA1pss activities to cause activation of RPS6 (RPS6*) through unknown mechanisms. The elicited ETIHopA1pss amplify PTI through MAPK3/6 signaling and other unidentified routes.
